PALB2: pathway-derived functional interactions
Reactome functional interaction network. Organism: Homo sapiens.

PALB2 inhibits (-) [inhibition] NFE2L2.
PALB2 is acted on by [catalysis, same complex, shared input] BLM, RMI1, RMI2, TOP3A.
PALB2 is acted on by [catalysis] EME1, GEN1, MUS81, RTEL1, SLX1A, SLX4, SPIDR.
PALB2 is acted on by [expression control] SRF.
PALB2 is functionally linked, without direction, to [same complex, same reaction, shared input] BRCA1, FIGNL1, FIRRM.
PALB2 is functionally linked, without direction, to [same complex, shared input] ATM, BARD1, BRCA2, BRIP1, DNA2, EXO1, FANCD2, FANCI, KAT5, MRE11, NBN, RAD50, RAD51, RAD51AP1, RAD51B, RAD51C, RAD51D, RBBP8, SEM1, WRN, XRCC2, XRCC3.
PALB2 is functionally linked, without direction, to [same reaction] AMER1, CDKN1A, CUL3, DPP3, KEAP1, RBX1, SQSTM1.